Fuc-alpha1->4(Gal-alpha1->3(Fuc-alpha1->2)Gal-beta1->3)GlcNAc-beta1->3LacCer
KEGG compound C22479
Also called: Fuc-alpha1->4(Gal-alpha1->3(Fuc-alpha1->2)Gal-beta1->3)GlcNAc-beta1->3Gal-beta1->4Glc-beta1->1'Cer; BLeb glycolipid

[Properties]
Formula: C63H109N2O36R

[Pathways]
Glycosphingolipid biosynthesis - lacto and neolacto series (map00601)
Metabolic pathways (map01100)

[Networks]
Blood group carbohydrate antigen biosynthesis (nt06035)

[Comment]
Same as: G00040

[Cross-references]
PubChem: 497619838
